Relations of Homo sapiens ITGA11 in Comparative Toxicogenomics Database, through Pathway Commons
Pathway Commons computed the links between genes from records about chemicals. Many just mean that two genes share a chemical or a treatment in the cited papers.

ITGA11 has its expression controlled by INS [PMID 28628672]; TGFB1 [PMID 30165855].
ITGA11 is affected by 17beta-estradiol [PMID 30165855]; 3-isobutyl-1-methyl-7H-xanthine [PMID 28628672]; CD437 [PMID 12958071]; CGP 52608 [PMID 28238834]; Copper [PMID 24690739, 30911355]; Dasatinib [PMID 20579391]; N(alpha)-methyl-L-tryptophan [PMID 31054353]; O-methyleugenol [PMID 32234424]; S-(1,2-dichlorovinyl)-L-cysteine [PMID 35811015]; T-2 toxin [PMID 31299295, 31863870]; aflatoxin B1 [PMID 30157460, 32234424]; aristolochic acid A [PMID 33212167]; benzo[a]pyrene [PMID 22316170, 27901495]; benzo[e]pyrene [PMID 30157460]; bis(2-ethylhexyl) phthalate [PMID 31163220]; bisphenol A [PMID 26063408, 29275510, 30951980, 31601247, 32370801]; bisphenol F [PMID 31601247]; calcitriol [PMID 26485663]; chelator [PMID 30911355]; cinnamaldehyde [PMID 19524605]; cisplatin [PMID 27392435]; cyclosporin A [PMID 20106945]; dexamethasone [PMID 22733784, 25047013, 28628672]; diazinon [PMID 22964155]; dioxygen [PMID 26516004].
ITGA11 is affected by disulfiram [PMID 24690739]; entinostat [PMID 27188386]; fulvestrant [PMID 31601247]; hydrogen peroxide [PMID 32949572]; indometacin [PMID 28628672]; lipopolysaccharide [PMID 35811015]; medroxyprogesterone acetate [PMID 20843944]; methapyrilene [PMID 30157460]; paracetamol [PMID 26690555, 29067470, 33387578]; potassium chromate [PMID 22714537]; propanal [PMID 26079696]; silicon dioxide [PMID 25895662]; sodium arsenite [PMID 29301061]; sunitinib [PMID 31533062]; triclosan [PMID 30510588]; valproic acid [PMID 23179753, 29154799].
ITGA11 is in a complex with RORA.